Caption: Glycolytic inhibition via 2‐deoxy‐d‐glucose (2‐DG) and fructose‐1,6‐diphosphate (FDP), both of which decrease glycolytic flux, reduce cell energy production, and produce antiseizure effects. Glucose (Gluc) and 2‐DG enter the cytoplasm via glucose transporters (GLUT3 in neurons or GLUT1 in glia). During glycolysis, glucose is first phosphorylated to glucose‐6‐phosphate (G‐6‐P), which is then converted into fructose‐6‐phosphate (F‐6‐P). F‐6‐P is converted into fructose‐1,6‐diphosphate (FDP) and ultimately to pyruvate via multiple steps. Pyruvate is the final product of glycolysis; it enters mitochondria to participate in the tricarboxylic acid (TCA) cycle for oxidative ATP production. G‐6‐P also enters the pentose phosphate pathway (PPP), generating reduced nicotinamide adenine dinucleotide phosphate (NADPH) and glutathione (GSH), which attenuates cell damage caused by reactive oxygen species (ROS). In addition, GSH may have antiseizure properties. Once inside the cell, 2‐DG is phosphorylated to 2‐DG‐6‐P, which cannot be further metabolized. By inhibiting phosphoglucose isomerase, 2‐DG limits the conversion of G‐6‐P to F‐6‐P, which is the main mechanism of glycolytic inhibition by 2‐DG. The chemical structures of glucose and 2‐DG are indicated at the top of the figure.
Paper: Glycolytic inhibition: A novel approach toward controlling neuronal excitability and seizures. Li‐Rong Shao, et al. Epilepsia Open. 2018 Dec;3(Suppl Suppl 2):191-197. PMC6293058, F1
Pathway figure: Glycolytic inhibition via 2‐deoxy‐d‐glucose (2‐DG) and fructose‐1,6‐diphosphate (FDP), both of which decrease glycolytic flux, reduce cell energy production, and produce antiseizure effects
